Organism: Methylobacterium sp. (strain 4-46)

Member: Cobyric acid synthase, gene cobQ (M446_2427), UniProt B0UH14
  Function: Catalyzes amidations at positions B, D, E, and G on adenosylcobyrinic A,C-diamide. NH(2) groups are provided by glutamine, and one molecule of ATP is hydrogenolyzed for each amidation.
  Evidence for the pathway: by sequence model

Pathway: adenosylcobalamin biosynthesis (cofactor biosynthesis) in Methylobacterium sp. (strain 4-46).
